# Zur regulon

Organism: Roseovarius sp. 217
Source: RegPrecise 3
Regulator type: Transcription factor
Regulation mode: repressor
Size: 4 genes in 2 operons
Method: comparative genomics reconstruction; positions are relative to the first gene's start codon

Regulated operons:
- znuA. Site: TGAATGTTATGATATCACATATG at -32 (score 5.3). Genes: znuA (ROS217_23037): Zinc ABC transporter, periplasmic-binding protein ZnuA.
- zur-znuC-znuB. Site: CATATGTGATATCATAACATTCA at -98 (score 5.5). Genes: zur (ROS217_23042): Zinc uptake regulation protein Zur; znuC (ROS217_23047): Zinc ABC transporter, ATP-binding protein ZnuC; znuB (ROS217_23052): Zinc ABC transporter, inner membrane permease protein ZnuB.

Biological process: Zinc homeostasis
Effector: Zinc ion, (Zn2+)
Regulator family: FUR
Regulator locus tag: ROS217_23042
Regulog: Zur - Rhodobacterales
